# CO dehydrogenase maturation factor
KEGG ortholog K07321
Symbol: cooC
